MNXR111520: (4Z,7Z,10Z,13Z,16Z,19Z)-docosahexaenoyl-CoA:acetyl-CoA C-acyltransferase

Reaction: acetyl-CoA + (4Z,7Z,10Z,13Z,16Z,19Z)-docosahexaenoyl-CoA = CoA + 3-oxo-(6Z,9Z,12Z,15Z,18Z,21Z)-tetracosahexaenoyl-CoA
Mass and charge balanced.
Compounds:
- acetyl-CoA (MNXM1104266; chebi:57288), C23H34N7O17P3S, charge -4, SMILES CC(=O)SCCNC(=O)CCNC(=O)[C@H](O)C(C)(C)COP(=O)([O-])OP(=O)([O-])OC[C@H]1O[C@@H](N2C=NC3=C2N=CN=C3N)[C@H](O)[C@@H]1OP(=O)([O-])[O-]
- (4Z,7Z,10Z,13Z,16Z,19Z)-docosahexaenoyl-CoA (MNXM1104405; chebi:74298), C43H62N7O17P3S, charge -4, SMILES CC/C=C\C/C=C\C/C=C\C/C=C\C/C=C\C/C=C\CCC(=O)SCCNC(=O)CCNC(=O)[C@H](O)C(C)(C)COP(=O)([O-])OP(=O)([O-])OC[C@H]1O[C@@H](N2C=NC3=C2N=CN=C3N)[C@H](O)[C@@H]1OP(=O)([O-])[O-]
- CoA (MNXM727276; chebi:57287), C21H32N7O16P3S, charge -4, SMILES CC(C)(COP(=O)([O-])OP(=O)([O-])OC[C@H]1O[C@@H](N2C=NC3=C2N=CN=C3N)[C@H](O)[C@@H]1OP(=O)([O-])[O-])[C@@H](O)C(=O)NCCC(=O)NCCS
- 3-oxo-(6Z,9Z,12Z,15Z,18Z,21Z)-tetracosahexaenoyl-CoA (MNXM91783; chebi:74304), C45H64N7O18P3S, charge -4, SMILES CC/C=C\C/C=C\C/C=C\C/C=C\C/C=C\C/C=C\CCC(=O)CC(=O)SCCNC(=O)CCNC(=O)[C@H](O)C(C)(C)COP(=O)([O-])OP(=O)([O-])OC[C@H]1O[C@@H](N2C=NC3=C2N=CN=C3N)[C@H](O)[C@@H]1OP(=O)([O-])[O-]
EC numbers: 2.3.1.16 (acetyl-CoA C-acyltransferase); 2.3.1.176 (propanoyl-CoA C-acyltransferase)

The same reaction in each source database:
- KEGG R07937 ((4Z,7Z,10Z,13Z,16Z,19Z)-docosahexaenoyl-CoA:acetyl-CoA C-acyltransferase): (4Z,7Z,10Z,13Z,16Z,19Z)-Docosahexaenoyl-CoA + Acetyl-CoA <=> CoA + (6Z,9Z,12Z,15Z,18Z,21Z)-3-Oxotetracosahexaenoyl-CoA
- MetaCyc RXN-16137: (4Z,7Z,10Z,13Z,16Z,19Z)-docosahexaenoyl-CoA + acetyl-CoA <= (6Z,9Z,12Z,15Z,18Z,21Z)-3-oxotetracosahexaenoyl-CoA + coenzyme A
- Rhea 39131: 3-oxo-(6Z,9Z,12Z,15Z,18Z,21Z)-tetracosahexaenoyl-CoA + CoA = (4Z,7Z,10Z,13Z,16Z,19Z)-docosahexaenoyl-CoA + acetyl-CoA
- ModelSEED rxn07727 (R07937): Acetyl-CoA + (4Z,7Z,10Z,13Z,16Z,19Z)-Docosahexaenoyl-CoA = CoA + (6Z,9Z,12Z,15Z,18Z,21Z)-3-Oxotetracosahexa-6,9,12,15,18,21-enoyl-CoA
- VMH RE3139X: Coenzyme A + 3-oxo-all-cis-6,9,12,15,18,21-tetracosahexaenoyl-CoA => Acetyl-CoA + docosa-4,7,10,13,16,19-all-cis-hexaenoyl-CoA
